DENND4B (Homo sapiens): relations recorded in Comparative Toxicogenomics Database

DENND4B is affected by 2,2',4,4'-Tetrabromodiphenyl ether [PMID 31675489]; 2,4-dibromophenyl 2,4,6-tribromophenyl ether [PMID 31675489]; 2-palmitoylglycerol [PMID 37199045]; 3,3',5,5'-tetrabromobisphenol A [PMID 31675489]; FR900359 [PMID 37730182]; N(alpha)-methyl-L-tryptophan [PMID 31054353]; acrylamide [PMID 32763439]; all-trans-retinoic acid [PMID 33167477]; aristolochic acid A [PMID 33212167]; bisphenol A [PMID 25181051, 31675489, 32528016, 36232920]; bortezomib [PMID 15509775]; butanal [PMID 26079696]; cyclosporin A [PMID 27989131]; decabromodiphenyl ether [PMID 31675489]; dicrotophos [PMID 28302478]; doxorubicin [PMID 29803840]; ozone [PMID 35430440]; paracetamol [PMID 21420995]; sunitinib [PMID 31533062]; trichostatin A [PMID 24935251]; urethane [PMID 28818685]; valproic acid [PMID 25979313, 29154799]; vorinostat [PMID 27188386].